ACSBG1 (Homo sapiens): relations recorded in Comparative Toxicogenomics Database
Gene-to-gene relations here were derived automatically, often by joining two papers through a shared chemical. They need not mean that one gene acts on the other.

ACSBG1 has its state changed by ABCC1 [PMID 12018890, 23052202, 26598702]; AQP9 [PMID 15336539, 16968895, 19100828, 23563754, 25953102, 26598702]; CSF3 [PMID 22940758, 26598702]; SLC2A1 [PMID 17064664, 26598702].
ACSBG1 is affected by 2,3,7,8-tetrachlorodibenzodioxine [PMID 21998131, 32109520]; Aflatoxin B2 alpha [PMID 30157460]; Arsenic Trioxide [PMID 26598702]; CGP 52608 [PMID 28238834]; Licochalcone B [PMID 33647349]; N(alpha)-methyl-L-tryptophan [PMID 31054353]; aflatoxin B1 [PMID 27153756]; benzene [PMID 19162166]; benzo[a]pyrene [PMID 27901495]; carbamazepine [PMID 25979313]; isotretinoin [PMID 20436886]; lead(0) [PMID 19921347]; nickel atom [PMID 24768652]; paracetamol [PMID 22230336]; sodium arsenite [PMID 34032870]; urethane [PMID 28818685].
ACSBG1 is in a complex with RORA.